# Halothane NMDA Antagonist Action Pathway (SMP0126466, PW128065)

Organism: Homo sapiens
Category: Drug Action

## Summary
Halothone is a general inhalation anesthetic used for the induction and maintenance of general anaesthesia. It provides relatively rapid infuction with little or no excitement. Halothane may not produce sufficient muscle relaxation, so supplemental neuromuscular blocking agents may be required as well. Halothone is diffused across the blood-brain barrier after being inhaled. It then antagonizes NMDA receptors in the brain. This prevents glutamate from binding to NMDA receptors as readily. This prevents calcium from entering the postsynaptic neuron which leads to hyperpolarization. This hyperpolarization of neurons causes an anaesthetic effect.

## Proteins
Glutamate [NMDA] receptor subunit epsilon-1 (GRIN2A, Q12879); Glutamate [NMDA] receptor subunit 3A (GRIN3A, Q8TCU5); Vesicular glutamate transporter 3 (SLC17A8, Q8NDX2); Voltage-dependent P/Q-type calcium channel subunit alpha-1A (CACNA1A, O00555); Glutaminase kidney isoform, mitochondrial (GLS, O94925); Glutamate [NMDA] receptor subunit epsilon-2 (GRIN2B, Q13224)

## Compounds and other labels in the diagram
Ammonia; Calcium; Felbamate; Halothane; L-Glutamic acid; L-Glutamine; Water

## References
PMID 29126136, PMID 8968191, PMID 18175089, PMID 21499247, PMID 23933819, PMID 24504326, PMID 25864721, PMID 8406025, PMID 7679115, PMID 9037519, PMID 16625196, PMID 15489334